opticin
KEGG ortholog K08128
Symbol: OPTC

## Functional classification
  KEGG Orthology (KO) > Brite Hierarchies > Protein families: signaling and cellular processes > Proteoglycans
  Proteoglycans > Extracellular matrix (ECM) proteoglycans > Small leucine-rich proteoglycan (SLRP) family > class III

## Genes in model organisms
  Homo sapiens (human): OPTC
  Mus musculus (house mouse): Optc
  Rattus norvegicus (rat): Optc

## References
  Le Goff MM et al. Characterization of opticin and evidence of stable dimerization in solution. J Biol Chem 278:45280-7 (2003) PMID:12951322
